Pathway figure: Inhibition of testosterone synthesis induced by oral TiO2 NPs is associated with ROS-MAPK(ERK1/2)-StAR signaling pathway in SD rat
Paper: Inhibition of testosterone synthesis induced by oral TiO2 NPs is associated with ROS-MAPK(ERK1/2)-StAR signaling pathway in SD rat. Shanji Liu, et al. Toxicol Res (Camb). 2021 Aug;10(4):937-946. PMC8403597, F7

Caption: Schematic diagram for the suppression of testosterone production by TiO2-NPs associated with ROS-MAPK(ERK1/2)-StAR signaling pathway. Acute oral exposure to high doses of TiO2 NPs in male rats would lead to the production of ROS and further activation of MAPK (ERK1/2) by ROS. ERK and StAR regulate each other, and interference with the expression of ERK1/2 will lead to the inability of StAR to transport cholesterol to the mitochondria normally, resulting in the inhibition of testosterone synthesis in the testis. (“↑” activation, “‡” inactivation, “P” phosphorylation)
